Protein-with-LPXTG-motif (cpd27982) in ModelSEED biochemistry

Synonyms: a protein with LPXTG motif

MetaCyc Protein-with-LPXTG-motif

Consumed in:
- CPD-12106 + Protein-with-LPXTG-motif <=> Glycine + CPD-12107 (rxn21435, EC 3.4.22.70)
- H2O + CPD-12106 + Protein-with-LPXTG-motif <=> CPD-12107 + Protein-With-N-Terminal-Gly (rxn47396, EC 3.4.22.70)